Organism: Nodulisporium sp. No. 65-12-7-1

Genes, in cluster order
- NpMS (XCB07188.1): terpene synthase NpP450
- NpP450 (XCB07189.1): cytochrome P450 monooxygenase NpP450

References: PMID 39182256

The cluster makes myrothec-15(17)-en-7-ol-5-one (FunBGCs FBGC00762).